# Calcrl-Crcp-Ramp1 complex
Organism: Mus musculus
Source: CORUM 5.0

Subunits:
- Calcrl
- Crcp
- Ramp1